2,3-bisphosphoglycerate-independent phosphoglycerate mutase (gene GPMI, UniProt Q2GKV7, HMDBP13228); also called BPG-independent PGAM, Phosphoglyceromutase, iPGM

Organism: Anaplasma phagocytophilum str. HZ
EC: 5.4.2.12
Specific function: Catalyzes the interconversion of 2-phosphoglycerate and 3-phosphoglycerate.
Domains: Metalloenzyme (PF01676), iPGM_N (PF06415)

Pathways:
Biosynthesis of amino acids (map01230); Biosynthesis of secondary metabolites (map01110); Carbon metabolism (map01200); Glycine, serine and threonine metabolism (map00260); glycolysis; Glycolysis / Gluconeogenesis (map00010); Methane metabolism (map00680); Microbial metabolism in diverse environments (map01120)

Gene Ontology:
Biological process: glycolysis; glucose catabolic process
Cellular component: cytoplasm
Molecular function: manganese ion binding; 2,3-bisphosphoglycerate-independent phosphoglycerate mutase activity

References:
PMID 16482227